Organism: Corynebacterium jeikeium (strain K411)

Sub-pathway: glycine from L-serine
Step 1 of 1: Serine hydroxymethyltransferase, gene glyA (jk1465), UniProt Q4JU69, EC 2.1.2.1
  (6R)-5,10-methylene-5,6,7,8-tetrahydrofolate + glycine + H2O = (6S)-5,6,7,8-tetrahydrofolate + L-serine [RHEA:15481]
  Cofactors: pyridoxal 5'-phosphate
  Location: Cytoplasm
  Evidence for the pathway: by sequence model

Pathway: glycine biosynthesis (amino-acid biosynthesis) in Corynebacterium jeikeium (strain K411).
